A biochemical reaction

Equation:
(-)-trans-Isopiperitenol + NAD+ <=> (-)-Isopiperitenone + NADH + H+

Compounds:
* NAD+ (C00003, C21H28N7O14P2)
* NADH (C00004, C21H29N7O14P2)
* H+ (C00080, H)
* (-)-trans-Isopiperitenol (C01123, C10H16O)
* (-)-Isopiperitenone (C02485, C10H14O)

Substrate-product pairs:
* NAD+ / NADH (RC00001)
* (-)-trans-Isopiperitenol / (-)-Isopiperitenone (RC00206)

Pathways:
* Monoterpenoid biosynthesis (map00902)
* Biosynthesis of secondary metabolites (map01110)

The reaction described above: (-)-trans-isopiperitenol:NAD+ oxidoreductase
KEGG reaction R03261

Enzymes:
* isopiperitenol dehydrogenase (EC 1.1.1.223)

Orthologs:
* isopiperitenol dehydrogenase (K15090)

Cross-references:
* RHEA: 20863
